EDG1-HTR1D complex

Organism: Homo sapiens

Subunits:
Sphingosine 1-phosphate receptor 1 (S1PR1, UniProt P21453). Receptor for the lysosphingolipid sphingosine 1- phosphate (S1P). S1P is a bioactive lysophospholipid that elicits diverse physiological effect on most types of cells and tissues. This inducible epithelial cell G-protein-coupled receptor may be involved in the processes that regulate the differentiation of endothelial cells. Seems to be coupled to the G(i) subclass of heteromeric G proteins
5-hydroxytryptamine receptor 1D (HTR1D, UniProt P28221). This is one of the several different receptors for 5- hydroxytryptamine (serotonin), a biogenic hormone that functions as a neurotransmitter, a hormone, and a mitogen. The activity of this receptor is mediated by G proteins that inhibit adenylate cyclase activity